MNXR193475: alpha-L-Rha-(1->2)-alpha-D-Man-(1->2)-alpha-D-Man-(1->3)-alpha-D-Gal-PP-Und 2(IV)-O-acetyltransferase

Reaction: acetyl-CoA + alpha-L-Rha-(1->2)-alpha-D-Man-(1->2)-alpha-D-Man-(1->3)-alpha-D-Gal-di-trans,octa-cis-undecaprenyl diphosphate = alpha-L-2OAcRha-(1->2)-alpha-D-Man-(1->2)-alpha-D-Man-(1->3)-alpha-D-Gal-di-trans,octa-cis-undecaprenyl diphosphate + CoA
Mass and charge balanced.
Compounds:
- acetyl-CoA (MNXM1104266; chebi:57288), C23H34N7O17P3S, charge -4, SMILES CC(=O)SCCNC(=O)CCNC(=O)[C@H](O)C(C)(C)COP(=O)([O-])OP(=O)([O-])OC[C@H]1O[C@@H](N2C=NC3=C2N=CN=C3N)[C@H](O)[C@@H]1OP(=O)([O-])[O-]
- alpha-L-Rha-(1->2)-alpha-D-Man-(1->2)-alpha-D-Man-(1->3)-alpha-D-Gal-di-trans,octa-cis-undecaprenyl diphosphate (MNXM1128737; chebi:167472), C79H130O26P2, charge -2, SMILES CC(C)=CCC/C(C)=C/CC/C(C)=C/CC/C(C)=C\CC/C(C)=C\CC/C(C)=C\CC/C(C)=C\CC/C(C)=C\CC/C(C)=C\CC/C(C)=C\CC/C(C)=C\COP(=O)([O-])OP(=O)([O-])O[C@H]1O[C@H](CO)[C@H](O)[C@H](O[C@H]2O[C@H](CO)[C@@H](O)[C@H](O)[C@@H]2O[C@H]2O[C@H](CO)[C@@H](O)[C@H](O)[C@@H]2O[C@@H]2O[C@@H](C)[C@H](O)[C@@H](O)[C@H]2O)[C@H]1O
- alpha-L-2OAcRha-(1->2)-alpha-D-Man-(1->2)-alpha-D-Man-(1->3)-alpha-D-Gal-di-trans,octa-cis-undecaprenyl diphosphate (MNXM1128793; chebi:167582), C81H132O27P2, charge -2, SMILES CC(=O)O[C@H]1[C@H](O[C@@H]2[C@@H](O[C@@H]3[C@@H](O[C@H]4[C@@H](O)[C@@H](CO)O[C@H](OP(=O)([O-])OP(=O)([O-])OC/C=C(/C)CC/C=C(/C)CC/C=C(/C)CC/C=C(/C)CC/C=C(/C)CC/C=C(/C)CC/C=C(/C)CC/C=C(/C)CC/C=C(\C)CC/C=C(\C)CCC=C(C)C)[C@@H]4O)O[C@H](CO)[C@@H](O)[C@@H]3O)O[C@H](CO)[C@@H](O)[C@@H]2O)O[C@@H](C)[C@H](O)[C@H]1O
- CoA (MNXM727276; chebi:57287), C21H32N7O16P3S, charge -4, SMILES CC(C)(COP(=O)([O-])OP(=O)([O-])OC[C@H]1O[C@@H](N2C=NC3=C2N=CN=C3N)[C@H](O)[C@@H]1OP(=O)([O-])[O-])[C@@H](O)C(=O)NCCC(=O)NCCS
EC numbers: 2.3.1.303 (alpha-L-Rha-(1->2)-alpha-D-Man-(1->2)-alpha-D-Man-(1->3)-alpha-D-Gal-PP-Und 2(IV)-O-acetyltransferase)

The same reaction in each source database:
- MetaCyc RXN-21864: acetyl-CoA + alpha-L-Rha-(1->2)-alpha-D-Man-(1->2)-alpha-D-Man-(1->3)-alpha-D-Gal-PP-Und => coenzyme A + alpha-L-Rha2OAc-(1->2)-alpha-D-Man-(1->2)-alpha-D-Man-(1->3)-alpha-D-Gal-PP-Und
- Rhea 66948: alpha-L-Rha-(1->2)-alpha-D-Man-(1->2)-alpha-D-Man-(1->3)-alpha-D-Gal-di-trans,octa-cis-undecaprenyl diphosphate + acetyl-CoA = alpha-L-2OAcRha-(1->2)-alpha-D-Man-(1->2)-alpha-D-Man-(1->3)-alpha-D-Gal-di-trans,octa-cis-undecaprenyl diphosphate + CoA
